Organism: Pan troglodytes
EC: 1.14.14.-
Specific function: A cytochrome P450 monooxygenase involved in the metabolism of fatty acids, steroids and retinoids. Mechanistically, uses molecular oxygen inserting one oxygen atom into a substrate, and reducing the second into a water molecule, with two electrons provided by NADPH via cytochrome P450 reductase (NADPH--hemoprotein reductase). Catalyzes the epoxidation of double bonds of polyunsaturated fatty acids (PUFA). Metabolizes endocannabinoid arachidonoylethanolamide (anandamide) to 20-hydroxyeicosatetraenoic acid ethanolamide (20-HETE-EA) and 8,9-, 11,12-, and 14,15-epoxyeicosatrienoic acid ethanolamides (EpETrE-EAs), potentially modulating endocannabinoid system signaling. Catalyzes the hydroxylation of carbon-hydrogen bonds. Metabolizes cholesterol toward 25-hydroxycholesterol, a physiological regulator of cellular cholesterol homeostasis. Catalyzes the oxidative transformations of all-trans retinol to all-trans retinal, a precursor for the active form all-trans-retinoic acid. Also involved in the oxidative metabolism of drugs such as antiarrhythmics, adrenoceptor antagonists, and tricyclic antidepressants.
Domains: p450 (PF00067)

Reactions
RH+reduced flavoprotein + Oxygen = ROH+oxidized flavoprotein + Water (experimental data)

Pathways
cholesterol metabolism; Drug metabolism - cytochrome P450 (map00982); Endocrine resistance (map01522); fatty acid metabolism; Metabolism of xenobiotics by cytochrome P450 (map00980); retinol metabolism; Serotonergic synapse (map04726)

Gene Ontology
Biological process: cholesterol metabolic process; exogenous drug catabolic process; organic acid metabolic process; arachidonic acid metabolic process; xenobiotic metabolic process; retinol metabolic process
Cellular component: endoplasmic reticulum membrane; intracellular membrane-bounded organelle; cytoplasm
Molecular function: anandamide 8,9 epoxidase activity; anandamide 14,15 epoxidase activity; anandamide 11,12 epoxidase activity; oxidoreductase activity, acting on paired donors, with incorporation or reduction of molecular oxygen, reduced flavin or flavoprotein as one donor, and incorporation of one atom of oxygen; steroid hydroxylase activity; heme binding; iron ion binding

Protein: Cytochrome P450 2D6 (gene CYP2D6, UniProt Q2XNC8, HMDBP12181); also called CYPIID6, Cholesterol 25-hydroxylase, Cytochrome P450-DB1, Debrisoquine 4-hydroxylase